Pathway: riboflavin biosynthesis
Organism: Burkholderia orbicola (strain AU 1054)

Class: Cofactor biosynthesis

Sub-pathway: riboflavin from 2-hydroxy-3-oxobutyl phosphate and 5-amino-6-(D-ribitylamino)uracil
Step 1 of 2: 6,7-dimethyl-8-ribityllumazine synthase, gene ribH (Bcen_0477), UniProt Q1BYB6, EC 2.5.1.78
  (2S)-2-hydroxy-3-oxobutyl phosphate + 5-amino-6-(D-ribitylamino)uracil = 6,7-dimethyl-8-(1-D-ribityl)lumazine + phosphate + 2 H2O + H(+) [RHEA:26152]
  Evidence for the pathway: by sequence model
